Pathway figure: Phenotypic landscape and evolutionary trajectory of mCRPC subtypes
Paper: Deciphering double-negative prostate cancer: from aggressive subtype to novel therapeutic paradigms. Jie Wang, et al. Cell Commun Signal. 2026;24(NA). PMC13137589, F2
Text mining of the figure suggests these Homo sapiens genes: AR, KLF5, FOXA2, SOX2

Caption: The phenotypic landscape and evolutionary trajectory of mCRPC subtypes. mCRPC metastatic castration-resistant prostate cancer, NE neuroendocrine, AR androgen receptor, NEPC neuroendocrine prostate cancer, AMPC amphicrine tumors co-expressing AR and NE markers, ARLPC AR-low adenocarcinoma, DNPC double-negative prostate cancer, ARPC AR-high adenocarcinoma, ARPIs AR-pathway inhibitors
